Causal activity model. Organism: Danio rerio.

1. activity of tshba [mutant phenotype: PMID 34440752]
   is causally upstream of or within regulation of thyroid hormone generation [mutant phenotype: PMID 34440752]
2. activity of slc16a2 [mutant phenotype: PMID 34440752]
   is causally upstream of or within regulation of thyroid hormone generation [mutant phenotype: PMID 34440752]
3. activity of tg [mutant phenotype: PMID 34440752]
   is causally upstream of or within regulation of thyroid hormone generation [mutant phenotype: PMID 34440752]
4. activity of tshba [mutant phenotype: PMID 34440752]
   is causally upstream of or within development of animal secondary sexual characteristics [mutant phenotype: PMID 34440752]

Gene products: slc16a2, tg, tshba

Model: Regulation of thyroid hormone generation enabled by tshba, tg, and slc16a2 Drer